EC 2.3.1.191: UDP-3-O-(3-hydroxymyristoyl)glucosamine N-acyltransferase

Reaction catalysed:
- a UDP-3-O-[(3R)-3-hydroxyacyl]-alpha-D-glucosamine + a (3R)-hydroxyacyl-[ACP] = a UDP-2-N,3-O-bis[(3R)-3-hydroxyacyl]-alpha-D-glucosamine + holo-[ACP] + H(+)
Other names: UDP-3-O-[3-hydroxymyristoyl]-D-glucosamine N-acyltransferase; UDP-3-O-acyl-glucosamine N-acyltransferase
Comments:
- The enzyme catalyzes a step of lipid A biosynthesis.
- LpxD from Escherichia coli prefers (3R)-3-hydroxytetradecanoyl-[acyl-carrier protein], but it does not an absolute specificity for 14-carbon hydroxy fatty acids, as it can transfer other fatty acids, including odd-chain fatty acids, if they are available to the organism.
- Formerly EC 2.3.1.n1.
Class: Transferases (EC 2.-.-.-) > Acyltransferases (EC 2.3.-.-) > Transferring groups other than amino-acyl groups (EC 2.3.1.-)
Rhea reactions: UDP-3-O-[(3R)-3-hydroxytetradecanoyl]-alpha-D-glucosamine + (3R)-hydroxytetradecanoyl-[ACP] = UDP-2-N,3-O-bis[(3R)-3-hydroxytetradecanoyl]-alpha-D-glucosamine + holo-[ACP] + H(+) (RHEA:17817); a UDP-3-O-[(3R)-3-hydroxyacyl]-alpha-D-glucosamine + a (3R)-hydroxyacyl-[ACP] = a UDP-2-N,3-O-bis[(3R)-3-hydroxyacyl]-alpha-D-glucosamine + holo-[ACP] + H(+) (RHEA:53836)
Pathways recorded on its proteins:
- Bacterial outer membrane biogenesis; LPS lipid A biosynthesis (305)
- Glycolipid biosynthesis; lipid IV(A) biosynthesis; lipid IV(A) from (3R)-3-hydroxytetradecanoyl-[acyl-carrier-protein] and UDP-N-acetyl-alpha-D-glucosamine (25)

Swiss-Prot proteins (330 in 317 organisms):
- Acidovorax ebreus (strain TPSY) (Diaphorobacter sp. (strain TPSY)): lpxD (B9MGM7)
- Acidovorax sp. (strain JS42): lpxD (A1W908)
- Acinetobacter baumannii (strain AB0057): lpxD (B7I9U5)
- Acinetobacter baumannii (strain AB307-0294): lpxD (B7H1U9)
- Acinetobacter baumannii (strain ACICU): lpxD (B2I321)
- Acinetobacter baumannii (strain ATCC 17978 / DSM 105126 / CIP 53.77 / LMG 1025 / NCDC KC755 / 5377): lpxD (A3M650)
- Acinetobacter baumannii (strain AYE): lpxD (B0V6F7)
- Acinetobacter baumannii (strain SDF): lpxD (B0VMV2)
- Acinetobacter baylyi (strain ATCC 33305 / BD413 / ADP1): lpxD (Q6FCG5)
- Aeromonas hydrophila subsp. hydrophila (strain ATCC 7966 / DSM 30187 / BCRC 13018 / CCUG 14551 / JCM 1027 / KCTC 2358 / NCIMB 9240 / NCTC 8049): lpxD (A0KHH3)
- Agrobacterium fabrum (strain C58 / ATCC 33970) (Agrobacterium tumefaciens (strain C58)): lpxD (Q8UFL5)
- Albidiferax ferrireducens (strain ATCC BAA-621 / DSM 15236 / T118) (Rhodoferax ferrireducens): lpxD (Q21WY0)
- Alcanivorax borkumensis (strain ATCC 700651 / DSM 11573 / NCIMB 13689 / SK2): lpxD (Q0VQE7)
- Aliivibrio fischeri (strain ATCC 700601 / ES114) (Vibrio fischeri): lpxD (Q5E3E9)
- Alkalilimnicola ehrlichii (strain ATCC BAA-1101 / DSM 17681 / MLHE-1): lpxD (Q0A526)
- Amoebophilus asiaticus (strain 5a2): lpxD (B3ER76)
- Anaeromyxobacter dehalogenans (strain 2CP-C): lpxD (Q2IPX9)
- Anaeromyxobacter dehalogenans (strain ATCC BAA-258 / DSM 21875 / 2CP-1): lpxD (B8JFW7)
- Anaeromyxobacter sp. (strain Fw109-5): lpxD (A7H9D4)
- Anaeromyxobacter sp. (strain K): lpxD (B4UGV0)
- Aquifex aeolicus (strain VF5): lpxD (O66817)
- Arabidopsis thaliana (Mouse-ear cress): LPXD1 (F4JGP6)
- Aromatoleum aromaticum (strain DSM 19018 / LMG 30748 / EbN1) (Azoarcus sp. (strain EbN1)): lpxD (Q5NZG5)
- Azoarcus olearius: lpxD (A1K6R1)
- Azorhizobium caulinodans (strain ATCC 43989 / DSM 5975 / JCM 20966 / LMG 6465 / NBRC 14845 / NCIMB 13405 / ORS 571): lpxD (A8I485)
- Bacteroides fragilis (strain ATCC 25285 / DSM 2151 / CCUG 4856 / JCM 11019 / LMG 10263 / NCTC 9343 / Onslow / VPI 2553 / EN-2): lpxD (Q5LH14)
- Bacteroides fragilis (strain YCH46): lpxD (Q64XW8)
- Bacteroides thetaiotaomicron (strain ATCC 29148 / DSM 2079 / JCM 5827 / CCUG 10774 / NCTC 10582 / VPI-5482 / E50): lpxD (Q8A014)
- Bartonella henselae (strain ATCC 49882 / DSM 28221 / CCUG 30454 / Houston 1) (Rochalimaea henselae): lpxD (Q8VQ23)
- Bartonella quintana (strain Toulouse) (Rochalimaea quintana): lpxD (Q6G1J4)
- Bartonella tribocorum (strain DSM 28219 / CCUG 45778 / CIP 105476 / IBS 506): lpxD (A9ISM1)
- Blochmanniella floridana: lpxD (Q7VRD6)
- Blochmanniella pennsylvanica (strain BPEN): lpxD (Q493C2)
- Bordetella avium (strain 197N): lpxD (Q2L151)
- Bordetella bronchiseptica (strain ATCC BAA-588 / NCTC 13252 / RB50) (Alcaligenes bronchisepticus): lpxD (Q7WJ84)
- Bordetella parapertussis (strain 12822 / ATCC BAA-587 / NCTC 13253): lpxD (Q7WA50)
- Bordetella pertussis (strain Tohama I / ATCC BAA-589 / NCTC 13251): lpxD (Q7VYC0)
- Bordetella petrii (strain ATCC BAA-461 / DSM 12804 / CCUG 43448 / CIP 107267 / Se-1111R): lpxD (A9INS9)
- Bradyrhizobium diazoefficiens (strain JCM 10833 / BCRC 13528 / IAM 13628 / NBRC 14792 / USDA 110): lpxD (Q89KQ2)
- Bradyrhizobium sp. (strain BTAi1 / ATCC BAA-1182): lpxD (A5EK46)
- Bradyrhizobium sp. (strain ORS 278): lpxD (A4YVF7)
- Brucella abortus (strain 2308): lpxD (Q2YRQ3)
- Brucella abortus (strain S19): lpxD (B2S603)
- Brucella abortus biovar 1 (strain 9-941): lpxD (P0C111)
- Brucella canis (strain ATCC 23365 / NCTC 10854 / RM-666): lpxD (A9M5G6)
- Brucella melitensis biotype 1 (strain ATCC 23456 / CCUG 17765 / NCTC 10094 / 16M): lpxD (P0A3P4)
- Brucella melitensis biotype 2 (strain ATCC 23457): lpxD (C0RJC2)
- Brucella ovis (strain ATCC 25840 / 63/290 / NCTC 10512): lpxD (A5VQS5)
- Brucella suis (strain ATCC 23445 / NCTC 10510): lpxD (B0CGV1)
- Brucella suis biovar 1 (strain 1330): lpxD (P0A3P5)
- Burkholderia ambifaria (strain ATCC BAA-244 / DSM 16087 / CCUG 44356 / LMG 19182 / AMMD) (Burkholderia cepacia (strain AMMD)): lpxD (Q0BE25)
- Burkholderia ambifaria (strain MC40-6): lpxD (B1YS64)
- Burkholderia cenocepacia (strain ATCC BAA-245 / DSM 16553 / LMG 16656 / NCTC 13227 / J2315 / CF5610) (Burkholderia cepacia (strain J2315)): lpxD (B4ECM1)
- Burkholderia cenocepacia (strain HI2424): lpxD (A0K8D3)
- Burkholderia lata (strain ATCC 17760 / DSM 23089 / LMG 22485 / NCIMB 9086 / R18194 / 383): lpxD (Q39F53)
- Burkholderia mallei (strain ATCC 23344): lpxD (Q62JD4)
- Burkholderia mallei (strain NCTC 10229): lpxD (A2SB83)
- Burkholderia mallei (strain NCTC 10247): lpxD (A3MKT2)
- Burkholderia mallei (strain SAVP1): lpxD (A1V558)
- Burkholderia multivorans (strain ATCC 17616 / 249): lpxD (A9AIM4)
- Burkholderia orbicola (strain AU 1054): lpxD (Q1BHH2)
- Burkholderia orbicola (strain MC0-3): lpxD (B1JUE0)
- Burkholderia pseudomallei (strain 1106a): lpxD (A3NWM0)
- Burkholderia pseudomallei (strain 1710b): lpxD (Q3JR39)
- Burkholderia pseudomallei (strain 668): lpxD (A3NAT7)
- Burkholderia pseudomallei (strain K96243): lpxD (Q63T22)
- Burkholderia thailandensis (strain ATCC 700388 / DSM 13276 / CCUG 48851 / CIP 106301 / E264): lpxD (Q2SWY8)
- Burkholderia vietnamiensis (strain G4 / LMG 22486) (Burkholderia cepacia (strain R1808)): lpxD (A4JF65)
- Campylobacter concisus (strain 13826): lpxD (A7ZD79)
- Campylobacter curvus (strain 525.92): lpxD (A7GYD3)
- Campylobacter jejuni (strain RM1221): lpxD (Q5HVJ4)
- Campylobacter jejuni subsp. doylei (strain ATCC BAA-1458 / RM4099 / 269.97): lpxD (A7H3V3)
- Campylobacter jejuni subsp. jejuni serotype O:2 (strain ATCC 700819 / NCTC 11168): lpxD (Q9PHU0)
- Campylobacter lari (strain RM2100 / D67 / ATCC BAA-1060): lpxD (B9KGF3)
- Caulobacter sp. (strain K31): lpxD (B0SZ11)
- Caulobacter vibrioides (strain ATCC 19089 / CIP 103742 / CB 15) (Caulobacter crescentus): lpxD (Q9A713)
- Caulobacter vibrioides (strain NA1000 / CB15N) (Caulobacter crescentus): lpxD (B8GWR3)
- Cellvibrio japonicus (strain Ueda107) (Pseudomonas fluorescens subsp. cellulosa): lpxD (B3PBQ8)
- Chelativorans sp. (strain BNC1): lpxD (Q11IJ0)
- Chlamydia abortus (strain DSM 27085 / S26/3) (Chlamydophila abortus): lpxD (Q5L612)
- Chlamydia caviae (strain ATCC VR-813 / DSM 19441 / 03DC25 / GPIC) (Chlamydophila caviae): lpxD (Q823E0)
- Chlamydia felis (strain Fe/C-56) (Chlamydophila felis): lpxD (Q254I9)
- Chlamydia muridarum (strain MoPn / Nigg): lpxD (Q9PKF1)
- Chlamydia pneumoniae (Chlamydophila pneumoniae): lpxD (Q9Z8N6)
- Chlamydia trachomatis serovar A (strain ATCC VR-571B / DSM 19440 / HAR-13): lpxD (Q3KMB9)
- Chlamydia trachomatis serovar D (strain ATCC VR-885 / DSM 19411 / UW-3/Cx): lpxD (P0CD76)
- Chlamydia trachomatis serovar L2 (strain ATCC VR-902B / DSM 19102 / 434/Bu): lpxD (B0B7F9)
- Chlamydia trachomatis serovar L2b (strain UCH-1/proctitis): lpxD (B0BBM4)
- Chlorobaculum tepidum (strain ATCC 49652 / DSM 12025 / NBRC 103806 / TLS) (Chlorobium tepidum): lpxD (Q8KCQ3)
- Chlorobium chlorochromatii (strain CaD3): lpxD (Q3ARF9)
- Chlorobium luteolum (strain DSM 273 / BCRC 81028 / 2530) (Pelodictyon luteolum): lpxD (Q3B382)
- Christiangramia forsetii (strain DSM 17595 / CGMCC 1.15422 / KT0803) (Gramella forsetii): lpxD (A0M2A1)
- Chromobacterium violaceum (strain ATCC 12472 / DSM 30191 / JCM 1249 / CCUG 213 / NBRC 12614 / NCIMB 9131 / NCTC 9757 / MK): lpxD (Q7NVY4)
- Chromohalobacter israelensis (strain ATCC BAA-138 / DSM 3043 / CIP 106854 / NCIMB 13768 / 1H11) (Chromohalobacter salexigens): lpxD (Q1R023)
- Citrifermentans bemidjiense (strain ATCC BAA-1014 / DSM 16622 / JCM 12645 / Bem) (Geobacter bemidjiensis): lpxD (B5EEW8)
- Colwellia psychrerythraea (strain 34H / ATCC BAA-681) (Vibrio psychroerythus): lpxD (Q485G0)
- Coxiella burnetii (strain CbuG_Q212) (Coxiella burnetii (strain Q212)): lpxD (B6J168)
- Coxiella burnetii (strain CbuK_Q154) (Coxiella burnetii (strain Q154)): lpxD (B6J8K9)
- Coxiella burnetii (strain Dugway 5J108-111): lpxD (A9KC34)
- Coxiella burnetii (strain RSA 331 / Henzerling II): lpxD (A9NC98)
- Coxiella burnetii (strain RSA 493 / Nine Mile phase I): lpxD (Q83DT0)
- Cupriavidus metallidurans (strain ATCC 43123 / DSM 2839 / NBRC 102507 / CH34) (Ralstonia metallidurans): lpxD (Q1LNE8)
- Cupriavidus necator (strain ATCC 17699 / DSM 428 / KCTC 22496 / NCIMB 10442 / H16 / Stanier 337) (Ralstonia eutropha): lpxD (Q0KA26)
- Cupriavidus pinatubonensis (strain JMP 134 / LMG 1197) (Cupriavidus necator (strain JMP 134)): lpxD (Q470E7)
- Cupriavidus taiwanensis (strain DSM 17343 / BCRC 17206 / CCUG 44338 / CIP 107171 / LMG 19424 / R1) (Ralstonia taiwanensis (strain LMG 19424)): lpxD (B3R2A7)
- Cytophaga hutchinsonii (strain ATCC 33406 / DSM 1761 / CIP 103989 / NBRC 15051 / NCIMB 9469 / D465): lpxD (Q11WA1)
- Dechloromonas aromatica (strain RCB): lpxD (Q47F82)
- Delftia acidovorans (strain DSM 14801 / SPH-1): lpxD (A9BMM2)
- Desulfosudis oleivorans (strain DSM 6200 / JCM 39069 / Hxd3) (Desulfococcus oleovorans): lpxD (A8ZYC0)
- Desulfotalea psychrophila (strain LSv54 / DSM 12343): lpxD (Q6AJ06)
- Ectopseudomonas mendocina (strain ymp) (Pseudomonas mendocina): lpxD (A4XWT1)
- Elusimicrobium minutum (strain Pei191): lpxD (B2KAU6)
- Escherichia coli (strain K12): lpxD (P21645)
- Escherichia coli (strain UTI89 / UPEC): lpxD (Q1RG10)
- Escherichia coli O157:H7: lpxD (P65323)
- Escherichia coli O6:H1 (strain CFT073 / ATCC 700928 / UPEC): lpxD (P65322)
- Escherichia coli O6:K15:H31 (strain 536 / UPEC): lpxD (Q0TLF4)
- Francisella tularensis subsp. holarctica (strain FTNF002-00 / FTA): lpxD (A7NAP3)
- Francisella tularensis subsp. holarctica (strain LVS): lpxD1 (Q2A5L0), lpxD2 (Q2A4P6)
- Francisella tularensis subsp. holarctica (strain OSU18): lpxD1 (Q0BNW4), lpxD2 (Q0BN22)
- Francisella tularensis subsp. tularensis (strain FSC 198): lpxD1 (Q14JF8), lpxD2 (Q14G52)
- Francisella tularensis subsp. tularensis (strain SCHU S4 / Schu 4): lpxD1 (Q5NI06), lpxD2 (Q5NEP9)
- Fusobacterium nucleatum subsp. nucleatum (strain ATCC 25586 / DSM 15643 / BCRC 10681 / CIP 101130 / JCM 8532 / KCTC 2640 / LMG 13131 / VPI 4355): lpxD (Q8R6D9)
- Geobacter metallireducens (strain ATCC 53774 / DSM 7210 / GS-15): lpxD (Q39T44)
- Geobacter sp. (strain M21): lpxD (C6E5B9)
- Geobacter sulfurreducens (strain ATCC 51573 / DSM 12127 / PCA): lpxD (Q74AT5)
- Geotalea daltonii (strain DSM 22248 / JCM 15807 / FRC-32) (Geobacter daltonii): lpxD (B9M8V8)
- Gloeobacter violaceus (strain ATCC 29082 / PCC 7421): lpxD1 (Q7NJG8), lpxD2 (Q7NJ21), lpxD3 (Q7NH24)
- Gloeothece citriformis (strain PCC 7424) (Cyanothece sp. (strain PCC 7424)): lpxD (B7KFG9)
- Granulibacter bethesdensis (strain ATCC BAA-1260 / CGDNIH1): lpxD (Q0BTL2)
- Haemophilus ducreyi (strain 35000HP / ATCC 700724): lpxD (Q7VM24)
- Haemophilus influenzae (strain 86-028NP): lpxD (Q4QLZ4)
- Haemophilus influenzae (strain ATCC 51907 / DSM 11121 / KW20 / Rd): lpxD (P43888)
- Hahella chejuensis (strain KCTC 2396): lpxD (Q2SBQ8)
- Halorhodospira halophila (strain DSM 244 / SL1) (Ectothiorhodospira halophila (strain DSM 244 / SL1)): lpxD (A1WT71)
- Helicobacter hepaticus (strain ATCC 51449 / 3B1): lpxD (Q7VH68)
- Helicobacter pylori (strain ATCC 700392 / 26695) (Campylobacter pylori): lpxD (O24991)
- Helicobacter pylori (strain HPAG1): lpxD (Q1CUW5)
- Helicobacter pylori (strain J99 / ATCC 700824) (Campylobacter pylori J99): lpxD (Q9ZMN6)
- Herminiimonas arsenicoxydans: lpxD (A4G4T1)
- Histophilus somni (strain 129Pt) (Haemophilus somnus): lpxD (Q0I387)
- Hydrogenovibrio crunogenus (strain DSM 25203 / XCL-2) (Thiomicrospira crunogena): lpxD (Q31G52)
- Hyphomonas neptunium (strain ATCC 15444): lpxD (Q0C1B1)
- Idiomarina loihiensis (strain ATCC BAA-735 / DSM 15497 / L2-TR): lpxD (Q5R0Z4)
- Janthinobacterium sp. (strain Marseille) (Minibacterium massiliensis): lpxD (A6SZP1)
- Koribacter versatilis (strain Ellin345): lpxD1 (Q1IQB4), lpxD2 (Q1IP54)
- Lawsonia intracellularis (strain PHE/MN1-00): lpxD (Q1MPK2)
- Legionella pneumophila (strain Lens): lpxD1 (Q5X0C0), lpxD2 (Q5WSK5)
- Legionella pneumophila (strain Paris): lpxD1 (Q5X8X9), lpxD2 (Q5X0T1)
- Legionella pneumophila subsp. pneumophila (strain Philadelphia 1 / ATCC 33152 / DSM 7513): lpxD1 (Q5ZZB1), lpxD2 (Q5ZRD8)
- Leptospira biflexa serovar Patoc (strain Patoc 1 / ATCC 23582 / Paris): lpxD (B0SKN3)
- Leptospira biflexa serovar Patoc (strain Patoc 1 / Ames): lpxD (B0SCK5)
- Leptothrix cholodnii (strain ATCC 51168 / LMG 8142 / SP-6) (Leptothrix discophora (strain SP-6)): lpxD (B1XXI5)
- Mannheimia succiniciproducens (strain KCTC 0769BP / MBEL55E): lpxD (Q65R81)
- Maricaulis maris (strain MCS10) (Caulobacter maris): lpxD (Q0APV5)
- Marinomonas sp. (strain MWYL1): lpxD (A6VUT2)
- Mesorhizobium japonicum (strain LMG 29417 / CECT 9101 / MAFF 303099) (Mesorhizobium loti (strain MAFF 303099)): lpxD (Q98MC4)
- Methylacidiphilum infernorum (isolate V4) (Methylokorus infernorum (strain V4)): lpxD (B3E0P9)
- Methylobacillus flagellatus (strain ATCC 51484 / DSM 6875 / VKM B-1610 / KT): lpxD (Q1H149)
- Methylobacterium nodulans (strain LMG 21967 / CNCM I-2342 / ORS 2060): lpxD (B8INJ6)
- Methylobacterium radiotolerans (strain ATCC 27329 / DSM 1819 / JCM 2831 / NBRC 15690 / NCIMB 10815 / 0-1): lpxD (B1LTP6)
- Methylobacterium sp. (strain 4-46): lpxD (B0UQ03)
- Methylococcus capsulatus (strain ATCC 33009 / NCIMB 11132 / Bath): lpxD (Q9AIP8)
- Methylorubrum extorquens (strain CM4 / NCIMB 13688) (Methylobacterium extorquens): lpxD (B7KZG7)
- Methylorubrum extorquens (strain PA1) (Methylobacterium extorquens): lpxD (A9W4H0)
- Methylorubrum populi (strain ATCC BAA-705 / NCIMB 13946 / BJ001) (Methylobacterium populi): lpxD (B1ZLC2)
- Microcystis aeruginosa (strain NIES-843 / IAM M-2473): lpxD (B0JUA2)
- Myxococcus xanthus (strain DK1622): lpxD (Q1D385)
- Neisseria gonorrhoeae (strain ATCC 700825 / FA 1090): lpxD (Q5F5W6)
- Neisseria gonorrhoeae (strain NCCP11945): lpxD (B4RR13)
- Neisseria meningitidis serogroup A / serotype 4A (strain DSM 15465 / Z2491): lpxD (Q9JX29)
- Neisseria meningitidis serogroup B (strain ATCC BAA-335 / MC58): lpxD (P95377)
- Neisseria meningitidis serogroup C (strain 053442): lpxD (A9M3S8)
- Neisseria meningitidis serogroup C / serotype 2a (strain ATCC 700532 / DSM 15464 / FAM18): lpxD (A1KRL2)
- Nitratidesulfovibrio vulgaris (strain ATCC 29579 / DSM 644 / CCUG 34227 / NCIMB 8303 / VKM B-1760 / Hildenborough) (Desulfovibrio vulgaris): lpxD (Q729I2)
- Nitratidesulfovibrio vulgaris (strain DSM 19637 / Miyazaki F) (Desulfovibrio vulgaris): lpxD (B8DSI1)
- Nitrobacter hamburgensis (strain DSM 10229 / NCIMB 13809 / X14): lpxD (Q1QMM8)
- Nitrobacter winogradskyi (strain ATCC 25391 / DSM 10237 / CIP 104748 / NCIMB 11846 / Nb-255): lpxD1 (Q3SRI1), lpxD2 (Q3SMZ4)
- Nitrosococcus oceani (strain ATCC 19707 / BCRC 17464 / JCM 30415 / NCIMB 11848 / C-107): lpxD (Q3JEI7)
- Nostoc punctiforme (strain ATCC 29133 / PCC 73102): lpxD (B2IUM5)
- Nostoc sp. (strain PCC 7120 / SAG 25.82 / UTEX 2576): lpxD (Q8YSL0)
- Oleidesulfovibrio alaskensis (strain ATCC BAA-1058 / DSM 17464 / G20) (Desulfovibrio alaskensis): lpxD (Q312H3)
- Parabacteroides distasonis (strain ATCC 8503 / DSM 20701 / CIP 104284 / JCM 5825 / NCTC 11152): lpxD (A6LDS1)
- Paraburkholderia phymatum (strain DSM 17167 / CIP 108236 / LMG 21445 / STM815) (Burkholderia phymatum): lpxD (B2JIB6)
- Paraburkholderia phytofirmans (strain DSM 17436 / LMG 22146 / PsJN) (Burkholderia phytofirmans): lpxD (B2T5I4)
- Paraburkholderia xenovorans (strain LB400): lpxD (Q13XC6)
- Paracidovorax citrulli (strain AAC00-1) (Acidovorax citrulli): lpxD (A1TN79)
- Paracoccus denitrificans (strain Pd 1222): lpxD (A1B1F2)
- Paramagnetospirillum magneticum (strain ATCC 700264 / AMB-1) (Magnetospirillum magneticum): lpxD (Q2W4D3)
- Parasynechococcus marenigrum (strain WH8102): lpxD (Q7U841)
- Parvibaculum lavamentivorans (strain DS-1 / DSM 13023 / NCIMB 13966): lpxD (A7HY09)
- Pasteurella multocida (strain Pm70): lpxD (Q9CJL0)
- Pectobacterium atrosepticum (strain SCRI 1043 / ATCC BAA-672) (Erwinia carotovora subsp. atroseptica): lpxD (Q6D8D3)
- Phenylobacterium zucineum (strain HLK1): lpxD (B4RBY4)
- Phocaeicola vulgatus (strain ATCC 8482 / DSM 1447 / JCM 5826 / CCUG 4940 / NBRC 14291 / NCTC 11154) (Bacteroides vulgatus): lpxD (A6KWL3)
- Photobacterium profundum (strain SS9): lpxD (Q6LN34)
- Photorhabdus laumondii subsp. laumondii (strain DSM 15139 / CIP 105565 / TT01) (Photorhabdus luminescens subsp. laumondii): lpxD (Q7N8N7)
- Polaromonas naphthalenivorans (strain CJ2): lpxD (A1VN50)
- Polaromonas sp. (strain JS666 / ATCC BAA-500): lpxD (Q12A41)
- Polynucleobacter asymbioticus (strain DSM 18221 / CIP 109841 / QLW-P1DMWA-1) (Polynucleobacter necessarius subsp. asymbioticus): lpxD (A4SYU1)
- Polynucleobacter necessarius subsp. necessarius (strain STIR1): lpxD (B1XTV3)
- Porphyromonas gingivalis (strain ATCC 33277 / DSM 20709 / CIP 103683 / JCM 12257 / NCTC 11834 / 2561): lpxD (B2RME3)
- Porphyromonas gingivalis (strain ATCC BAA-308 / W83): lpxD (Q7MXT7)
- Prochlorococcus marinus (strain MIT 9312): lpxD (Q31B90)
- Prochlorococcus marinus (strain MIT 9313): lpxD (Q7V843)
- Prochlorococcus marinus (strain MIT 9515): lpxD (A2BW42)
- Prochlorococcus marinus (strain NATL2A): lpxD (Q46LE1)
- Prochlorococcus marinus (strain SARG / CCMP1375 / SS120): lpxD (Q7VC79)
- Prochlorococcus marinus subsp. pastoris (strain CCMP1986 / NIES-2087 / MED4): lpxD (Q7V1R8)
- Protochlamydia amoebophila (strain UWE25): lpxD (Q6MAE7)
- Pseudoalteromonas atlantica (strain T6c / ATCC BAA-1087): lpxD (Q15WF3)
- Pseudoalteromonas translucida (strain TAC 125): lpxD (Q3IIY4)
- Pseudomonas aeruginosa (strain ATCC 15692 / DSM 22644 / CIP 104116 / JCM 14847 / LMG 12228 / 1C / PRS 101 / PAO1): lpxD (Q9HXY6)
- Pseudomonas aeruginosa (strain LESB58): lpxD (B7V7U2)
- Pseudomonas aeruginosa (strain UCBPP-PA14): lpxD (Q02RB8)
- Pseudomonas entomophila (strain DSM 28517 / CCUG 61470 / CECT 7985 / L48): lpxD (Q1I636)
- Pseudomonas fluorescens (strain ATCC BAA-477 / NRRL B-23932 / Pf-5): lpxD (Q4KHG6)
- Pseudomonas fluorescens (strain Pf0-1): lpxD (Q3KHA2)
- Pseudomonas fluorescens (strain SBW25): lpxD (C3K605)
- Pseudomonas paraeruginosa (strain DSM 24068 / PA7) (Pseudomonas aeruginosa (strain PA7)): lpxD (A6V1E2)
- Pseudomonas putida (strain ATCC 47054 / DSM 6125 / CFBP 8728 / NCIMB 11950 / KT2440): lpxD (Q88MH0)
- Pseudomonas putida (strain ATCC 700007 / DSM 6899 / JCM 31910 / BCRC 17059 / LMG 24140 / F1): lpxD (A5W840)
- Pseudomonas putida (strain GB-1): lpxD (B0KSA9)
- Pseudomonas putida (strain W619): lpxD (B1JBQ0)
- Pseudomonas savastanoi pv. phaseolicola (strain 1448A / Race 6) (Pseudomonas syringae pv. phaseolicola (strain 1448A / Race 6)): lpxD (Q48F69)
- Pseudomonas syringae pv. syringae (strain B728a): lpxD (Q4ZWR8)
- Pseudomonas syringae pv. tomato (strain ATCC BAA-871 / DC3000): lpxD (Q886N3)
- Psychrobacter arcticus (strain DSM 17307 / VKM B-2377 / 273-4): lpxD (Q4FRI2)
- Psychrobacter cryohalolentis (strain ATCC BAA-1226 / DSM 17306 / VKM B-2378 / K5): lpxD (Q1QA19)
- Psychromonas ingrahamii (strain DSM 17664 / CCUG 51855 / 37): lpxD (A1SYV3)
- Ralstonia nicotianae (strain ATCC BAA-1114 / GMI1000) (Ralstonia solanacearum): lpxD (Q8XZI1)
- Ralstonia pickettii (strain 12J): lpxD (B2UBB1)
- Rhizobium etli (strain ATCC 51251 / DSM 11541 / JCM 21823 / NBRC 15573 / CFN 42): lpxD (Q2K8X9)
- Rhizobium johnstonii (strain DSM 114642 / LMG 32736 / 3841) (Rhizobium leguminosarum bv. viciae): lpxD (Q1MH46)
- Rhizobium meliloti (strain 1021) (Ensifer meliloti) (Sinorhizobium meliloti): lpxD (Q92Q47)
- Rhizobium rhizogenes (strain K84 / ATCC BAA-868) (Agrobacterium radiobacter): lpxD (B9JEX8)
- Rhodopirellula baltica (strain DSM 10527 / NCIMB 13988 / SH1): lpxD (Q7UEV1)
- Rhodopseudomonas palustris (strain ATCC BAA-98 / CGA009): lpxD (Q6N5Q9)
- Rhodopseudomonas palustris (strain BisB18): lpxD1 (Q215E0), lpxD2 (Q215C1)
- Rhodopseudomonas palustris (strain BisB5): lpxD (Q136B3)
- Rhodopseudomonas palustris (strain HaA2): lpxD (Q2IW89)
- Rhodopseudomonas palustris (strain TIE-1): lpxD (B3Q7J5)
- Rhodospirillum centenum (strain ATCC 51521 / SW): lpxD (B6ISU1)
- Rickettsia africae (strain ESF-5): lpxD (C3PM38)
- Rickettsia akari (strain Hartford): lpxD (A8GLS2)
- Rickettsia bellii (strain RML369-C): lpxD (Q1RH94)
- Rickettsia canadensis (strain McKiel): lpxD (A8EX78)
- Rickettsia conorii (strain ATCC VR-613 / Malish 7): lpxD (Q92JQ7)
- Rickettsia felis (strain ATCC VR-1525 / URRWXCal2) (Rickettsia azadi): lpxD (Q4UNJ8)
- Rickettsia massiliae (strain Mtu5): lpxD (A8F0C5)
- Rickettsia peacockii (strain Rustic): lpxD (C4K0C3)
- Rickettsia prowazekii (strain Madrid E): lpxD (Q9ZED3)
- Rickettsia rickettsii: lpxD (P32202)
- Rickettsia rickettsii (strain Iowa): lpxD (B0BVR5)
- Rickettsia rickettsii (strain Sheila Smith): lpxD (A8GQD0)
- Rickettsia typhi (strain ATCC VR-144 / Wilmington): lpxD (Q68XZ4)
- Rippkaea orientalis (strain PCC 8801 / RF-1) (Cyanothece sp. (strain PCC 8801)): lpxD (B7JUM7)
- Ruegeria pomeroyi (strain ATCC 700808 / DSM 15171 / DSS-3) (Silicibacter pomeroyi): lpxD (Q5LS40)
- Ruthia magnifica subsp. Calyptogena magnifica: lpxD (A1AWJ9)
- Saccharophagus degradans (strain 2-40 / ATCC 43961 / DSM 17024): lpxD (Q21HI2)
- Salmonella choleraesuis (strain SC-B67): lpxD (Q57T29)
- Salmonella paratyphi A (strain ATCC 9150 / SARB42): lpxD (Q5PD75)
- Salmonella typhi: lpxD (P0A1X5)
- Salmonella typhimurium (strain LT2 / SGSC1412 / ATCC 700720): lpxD (P0A1X4)
- Shewanella denitrificans (strain OS217 / ATCC BAA-1090 / DSM 15013): lpxD (Q12NX7)
- Shewanella frigidimarina (strain NCIMB 400): lpxD (Q085D2)
- Shewanella oneidensis (strain ATCC 700550 / JCM 31522 / CIP 106686 / LMG 19005 / NCIMB 14063 / MR-1): lpxD (Q8EGG5)
- Shewanella sp. (strain MR-4): lpxD (Q0HGW5)
- Shewanella sp. (strain MR-7): lpxD (Q0HT72)
- Shigella boydii serotype 4 (strain Sb227): lpxD (Q325W1)
- Shigella dysenteriae serotype 1 (strain Sd197): lpxD (Q32JT0)
- Shigella flexneri: lpxD (P65324)
- Shigella sonnei (strain Ss046): lpxD (Q3Z5H9)
- Sinorhizobium fredii (strain NBRC 101917 / NGR234): lpxD (C3MBR0)
- Sinorhizobium medicae (strain WSM419) (Ensifer medicae): lpxD (A6U8L0)
- Sodalis glossinidius (strain morsitans): lpxD (Q2NRL7)
- Sulfurimonas denitrificans (strain ATCC 33889 / DSM 1251) (Thiomicrospira denitrificans (strain ATCC 33889 / DSM 1251)): lpxD1 (Q30RG5), lpxD2 (Q30RG4)
- Synechococcus elongatus (strain ATCC 33912 / PCC 7942 / FACHB-805) (Anacystis nidulans R2): lpxD (Q31N90)
- Synechococcus sp. (strain ATCC 27144 / PCC 6301 / SAUG 1402/1) (Anacystis nidulans): lpxD (Q5N5W9)
- Synechococcus sp. (strain CC9605): lpxD (Q3AIH3)
- Synechococcus sp. (strain CC9902): lpxD (Q3AYS2)
- Synechococcus sp. (strain JA-2-3B'a(2-13)) (Cyanobacteria bacterium Yellowstone B-Prime): lpxD (Q2JLY8)
- Synechococcus sp. (strain JA-3-3Ab) (Cyanobacteria bacterium Yellowstone A-Prime): lpxD (Q2JVM2)
- Synechococcus sp. (strain WH7803): lpxD (A5GKW4)
- Synechocystis sp. (strain ATCC 27184 / PCC 6803 / Kazusa): lpxD (Q55612)
- Syntrophobacter fumaroxidans (strain DSM 10017 / MPOB): lpxD (A0LPR5)
- Syntrophotalea carbinolica (strain DSM 2380 / NBRC 103641 / GraBd1) (Pelobacter carbinolicus): lpxD (Q3A555)
- Syntrophus aciditrophicus (strain SB): lpxD (Q2LVL5)
- Thermosynechococcus vestitus (strain NIES-2133 / IAM M-273 / BP-1): lpxD (Q8DMS9)
- Thiobacillus denitrificans (strain ATCC 25259 / T1): lpxD (Q3SKN1)
- Tolumonas auensis (strain DSM 9187 / NBRC 110442 / TA 4): lpxD (C4L854)
- Trichodesmium erythraeum (strain IMS101): lpxD (Q10VF5)
- Trichormus variabilis (strain ATCC 29413 / PCC 7937) (Anabaena variabilis): lpxD (Q3MEX5)
- Variovorax paradoxus (strain S110): lpxD (C5CKT0)
- Verminephrobacter eiseniae (strain EF01-2): lpxD (A1WHV2)
- Vesicomyosocius okutanii subsp. Calyptogena okutanii (strain HA): lpxD (A5CWN8)
- Vibrio cholerae serotype O1 (strain ATCC 39315 / El Tor Inaba N16961): lpxD (Q9KPW2)
- Vibrio parahaemolyticus serotype O3:K6 (strain RIMD 2210633): lpxD (Q87ME7)
- Vibrio vulnificus (strain CMCP6): lpxD (Q8DBF1)
- Vibrio vulnificus (strain YJ016): lpxD (Q7MIH0)
- Wigglesworthia glossinidia brevipalpis: lpxD (Q8D2H2)
- Wolinella succinogenes (strain ATCC 29543 / DSM 1740 / CCUG 13145 / JCM 31913 / LMG 7466 / NCTC 11488 / FDC 602W) (Vibrio succinogenes): lpxD (Q7MAQ2)
- Xanthomonas campestris pv. campestris (strain 8004): lpxD (Q4USQ0)
- Xanthomonas campestris pv. campestris (strain ATCC 33913 / DSM 3586 / NCPPB 528 / LMG 568 / P 25): lpxD (Q8PAW3)
- Xanthomonas citri pv. citri (strain 306): lpxD (Q8PML5)
- Xanthomonas euvesicatoria pv. vesicatoria (strain 85-10) (Xanthomonas campestris pv. vesicatoria): lpxD (Q3BVL4)
- Xanthomonas oryzae pv. oryzae (strain KACC10331 / KXO85): lpxD (Q5H1F0)
- Xanthomonas oryzae pv. oryzae (strain MAFF 311018): lpxD (Q2P4B5)
- Xylella fastidiosa (strain 9a5c): lpxD (Q9PEI3)
- Xylella fastidiosa (strain M12): lpxD (B0U239)
- Xylella fastidiosa (strain M23): lpxD (B2I7P1)
- Xylella fastidiosa (strain Temecula1 / ATCC 700964): lpxD (Q87EI2)
- Yersinia enterocolitica: lpxD (P32203)
- Yersinia pestis: lpxD (P58611)
- Yersinia pestis bv. Antiqua (strain Antiqua): lpxD (Q1CAM4)
- Yersinia pestis bv. Antiqua (strain Nepal516): lpxD (Q1CFF7)
- Yersinia pseudotuberculosis serotype I (strain IP32953): lpxD (Q667J9)
